Curated chemical-gene interactions, Comparative Toxicogenomics Database
Organism: Mus musculus

The compound results in increased expression of mRNA:
- Cyp1a1 (PMID 10953044)
- Nr1i3 (PMID 25625231)
- Tyr (PMID 21071833)

The compound results in increased activity of protein:
- Ahr (PMID 20435555)
- Nr1i2 (PMID 26238175)

The compound affects the localization of protein:
- Ahr (PMID 10953044)

The compound results in decreased expression of mRNA:
- Hrh1 (PMID 23535185)

Interactions in context:
- the compound affects the reaction [Tetrachlorodibenzodioxin results in increased activity of AHR protein] (PMID 20435555)
- the compound binds to and results in decreased activity of AHR protein (PMID 14644660)
- the compound binds to and results in increased activity of AHR protein (PMID 14644660)
- the compound inhibits the reaction [9,10-Dimethyl-1,2-benzanthracene affects the localization of AHR protein] (PMID 10953044)
- the compound inhibits the reaction [Benzo(a)pyrene affects the localization of AHR protein] (PMID 10953044)
- the compound inhibits the reaction [Benzo(a)pyrene results in increased expression of AHR mRNA] (PMID 33663268)
- the compound inhibits the reaction [Benzo(a)pyrene results in increased expression of AHR protein] (PMID 33663268)
- the compound inhibits the reaction [Tetrachlorodibenzodioxin affects the localization of AHR protein] (PMID 10953044)
- the compound inhibits the reaction [Tetrachlorodibenzodioxin results in increased activity of AHR protein] (PMID 17090139)
- the compound inhibits the reaction [Tetrachlorodibenzodioxin results in increased localization of AHR protein] (PMID 20450880)
- the compound inhibits the reaction [Benzo(a)pyrene results in increased expression of ARNT mRNA] (PMID 33663268)
- the compound inhibits the reaction [Benzo(a)pyrene results in increased expression of ARNT protein] (PMID 33663268)
- the compound inhibits the reaction [Benzo(a)pyrene results in decreased activity of CAT protein] (PMID 33663268)
- the compound inhibits the reaction [Benzo(a)pyrene results in increased expression of CYB5A protein] (PMID 33663268)
- the compound affects the reaction [beta-Naphthoflavone results in increased expression of CYP1A1 mRNA] (PMID 20930378)
- the compound inhibits the reaction [Benzo(a)pyrene results in increased expression of CYP1A1 mRNA] (PMID 33663268)
- the compound inhibits the reaction [Benzo(a)pyrene results in increased expression of CYP1A1 protein] (PMID 33663268)
- the compound inhibits the reaction [Benzo(a)pyrene results in increased expression of CYP1B1 mRNA] (PMID 33663268)
- the compound inhibits the reaction [Benzo(a)pyrene results in increased expression of MMP2 mRNA] (PMID 33663268)
- the compound inhibits the reaction [Benzo(a)pyrene results in increased expression of MMP9 mRNA] (PMID 33663268)
- the compound inhibits the reaction [Benzo(a)pyrene results in increased expression of MYC mRNA] (PMID 33663268)
- the compound inhibits the reaction [Benzo(a)pyrene results in increased expression of NCOA1 mRNA] (PMID 33663268)
- the compound inhibits the reaction [Benzo(a)pyrene results in increased expression of NOS2 mRNA] (PMID 33663268)
- the compound inhibits the reaction [Benzo(a)pyrene results in increased expression of NQO1 mRNA] (PMID 33663268)
- the compound inhibits the reaction [Benzo(a)pyrene results in increased expression of TGFB1 mRNA] (PMID 33663268)

Effects on cell and tissue processes:
- the compound results in increased apoptotic process, in B-Lymphocytes, Cell Line, Tumor (PMID 26367700)
- the compound results in decreased cell population proliferation, in B-Lymphocytes, Cell Line, Tumor (PMID 26367700)
- the compound inhibits the reaction [[Benzo(a)pyrene affects glutathione metabolic process] which results in decreased abundance of Glutathione], in Stomach (PMID 33663268)
- the compound inhibits the reaction [Benzo(a)pyrene results in decreased glutathione peroxidase activity], in Stomach (PMID 33663268)
- the compound inhibits the reaction [[Benzo(a)pyrene results in increased lipid oxidation] which results in increased abundance of Lipid Peroxides], in Stomach (PMID 33663268)
- the compound inhibits the reaction [[Benzo(a)pyrene results in increased lipid oxidation] which results in increased abundance of Thiobarbituric Acid Reactive Substances], in Stomach (PMID 33663268)
- the compound inhibits the reaction [Amikacin results in increased positive regulation of apoptotic process], in Hair Cells, Auditory, Outer (PMID 26778349)
- the compound inhibits the reaction [Amikacin results in increased positive regulation of apoptotic process], in Hair Cells, Auditory, Inner (PMID 26778349)
- the compound inhibits the reaction [Amikacin results in increased positive regulation of reactive oxygen species biosynthetic process], in Hair Cells, Auditory, Outer, Mitochondria (PMID 26778349)
- the compound inhibits the reaction [Amikacin results in increased positive regulation of reactive oxygen species biosynthetic process], in Hair Cells, Auditory, Inner, Mitochondria (PMID 26778349)
- the compound inhibits the reaction [Benzo(a)pyrene results in decreased superoxide dismutase activity], in Stomach (PMID 33663268)

Compound: galangin (MeSH C037032)
